# LGALS4
Organism: Homo sapiens
Identifier: P56470
Protein name: Galectin-4

Regulation collected from pathway and interaction resources:
POU2F1 (POU domain, class 2, transcription factor 1) induces transcription of LGALS4 [TRRUST, DoRothEA confidence D; PMID 12391146]
Binding partners, no direction known: ARPC3 [HPRD, SPIKE; PMID 16169070]; RRAS2 [HPRD, SPIKE; PMID 16169070]

Intercellular roles and location: ecm, extracellular, intracellular, secreted receptor